Caption: Hypothesis to explain how nitric oxide (NO) and prostanoids act through KATP and/or large-conductance Ca2+-activated K+ channel (BKCa) channels to regulate the lymphatic pacemaking cycle. KATP channel activation slows the diastolic depolarization rate of the ionic pacemaker in lymphatic smooth muscle (LSM). In rat, KATP channel activity is stimulated by the NO-sGC-cGMP-PKG signaling axis; in mouse, the same pathway activates BKCa rather than KATP channels, but produces similar slowing of diastolic depolarization. Although cGMP production is associated with NO-mediated activation of KATP channels, the increased channel activity may be mediated either by channel phosphorylation by PKG or through cross-activation of PKA. Prostanoid production leads to increased cAMP levels that also activate PKA. AC, adenylate cyclase; ANO1, anoctamin1; AP, action potential; eNOS, endothelial nitric oxide synthase; iNOS, inducible NO synthase; sGC, soluble guanylate cyclase; VGCC, voltage-gated channel; GPCR, G-protein-coupled receptor.
Paper: KATP channels in lymphatic function. Michael J. Davis, et al. Am J Physiol Cell Physiol. 2022 Oct 1;323(4):C1018-C1035. PMC9550566, F2
Pathway figure: KATP channels in lymphatic function
